MNXR202096: reaction in the MetaNetX namespace

Reaction: PMF [side 1] + 1-(1Z-hexadecenyl)-sn-glycero-3-phosphocholine [side 1] = PMF [side 2] + 1-(1Z-hexadecenyl)-sn-glycero-3-phosphocholine [side 2]
Mass and charge balanced. Transport between compartments.
Compounds:
- PMF (MNXM01; mnx:PMF), H, charge 1, SMILES [H+]
- 1-(1Z-hexadecenyl)-sn-glycero-3-phosphocholine (MNXM60771; chebi:73850), C24H50NO6P, charge 0, SMILES CCCCCCCCCCCCCC/C=C\OC[C@@H](O)COP(=O)([O-])OCC[N+](C)(C)C

The same reaction in each source database:
- Rhea 74431: 1-(1Z-hexadecenyl)-sn-glycero-3-phosphocholine(out) + H(+)(out) = 1-(1Z-hexadecenyl)-sn-glycero-3-phosphocholine(in) + H(+)(in)
